Organism: Homo sapiens
Source: PhosphoSitePlus regulatory sites

Modified sites with a known effect (1):
- S64 phosphorylation: PVAGSAVsQELREGD | function: molecular association, regulation | process: DNA repair, induced | protein binding: H2AX (induced) | PMID 27715493

Protein: WRAP53 (WD repeat containing antisense to TP53)
UniProt: Q9BUR4
